# ACER3, alkaline ceramidase 3 (Macaca mulatta)

Lipid-related gene in the LIPID MAPS Proteome Database (LMP013698). Gene ID 697832. UniProt F7EYF2.

Synonyms: PHCA;
Map Location: chromosome:14
KEGG pathways: Sphingolipid metabolism
GO function: phytoceramidase activity (IEA)
GO process: ceramide metabolic process (IEA); phytosphingosine biosynthetic process (IEA); positive regulation of cell proliferation (IEA); sphingosine biosynthetic process (IEA)
GO component: integral component of Golgi membrane (IEA); integral component of endoplasmic reticulum membrane (IEA)
Domains: Ceramidase